A drug

Properties
  Formula: C8H20NO6P
  Exact mass: 257.1028
  Mol weight: 257.22

Efficacy
  Nootropic, Muscarinic acetylcholine receptor agonist

Pathways of the targets
  Neuroactive ligand-receptor interaction (hsa04080)
  Cholinergic synapse (hsa04725)

Class
  Neuropsychiatric agent
  DG01490  Muscarinic cholinergic receptor agonist
  DG01719  Parasympathomimetic agent

Name of this drug: Choline alfoscerate (INN)
KEGG drug D07349
Also called: Gliatilin (TN)

Classification
  Anatomical Therapeutic Chemical (ATC) classification > N NERVOUS SYSTEM > N07 OTHER NERVOUS SYSTEM DRUGS > N07A PARASYMPATHOMIMETICS > N07AX Other parasympathomimetics > N07AX02 Choline alfoscerate
  Drug groups > Neuropsychiatric agent > DG01490  Muscarinic cholinergic receptor agonist
  Drug groups > Neuropsychiatric agent > DG01719  Parasympathomimetic agent
  Target-based classification of drugs > G Protein-coupled receptors > Rhodopsin family > Acetylcholine (muscarinic) > CHRM

Comment
  Same as: C00670
  ATC code: N07AX02

Cross-references
  CAS: 28319-77-9
  PubChem: 51091686
  ChEBI: 16870
  PDB-CCD: CH5[PDBj]
  LigandBox: D07349
  J-GLOBAL: J33.094I
